Organism: Homo sapiens
Source: CellChatDB complex, pathway

Members (9):
- PTGDR, PTGDR2, PTGER1, PTGER2, PTGER3, PTGER4, PTGFR, PTGIR, TBXA2R

Category: Prostaglandin